# C1q domain containing
Organism: Homo sapiens
Source: HGNC, mainclass

Members (15):
- C1QA, C1QB, C1QC, CAPRIN2, CBLN1, CBLN2, CBLN3, CBLN4, COL10A1, COL8A1, COL8A2, EMILIN1, EMILIN2, MMRN1, MMRN2